Tec-Campos2020 - Azotobacter vinelandii DJ metabolism (BioModels MODEL2204190001): Reactions with no subsystem (part 8 of 9)
Organism: Azotobacter vinelandii
1336 reactions and 902 genes.

- XTP + H2O => H+ + Diphosphate + Xanthosine 5'-phosphate in the cytosol. Nucleoside triphosphate pyrophosphorylase (xtp) (EC 3.6.1.-, 3.6.1.66), encoded by Avin_03010.
- H2O + UMP => Uridine + Phosphate in the periplasm. 5'-nucleotidase (UMP) (EC 3.1.3.5), encoded by Avin_38440 or Avin_00130.
- H2O + CMP => Cytidine + Phosphate in the periplasm. 5'-nucleotidase (CMP) (EC 3.1.3.5, 3.1.3.91), encoded by Avin_38440 or Avin_00130.
- H2O + AMP => Adenosine + Phosphate in the periplasm. 5'-nucleotidase (AMP) (EC 3.1.3.5), encoded by Avin_38440 or Avin_00130.
- H2O + GMP => Guanosine + Phosphate in the periplasm. 5'-nucleotidase (GMP) (EC 3.1.3.5), encoded by Avin_38440 or Avin_00130.
- H+ + L-Arginine => Agmatine + CO2 in the periplasm. Arginine decarboxylase (EC 4.1.1.19), encoded by Avin_07050.
- D-Allose 6-phosphate <=> Allulose 6-phosphate in the cytosol. Allose 6-phosphate isomerase (EC 5.3.1.6), encoded by Avin_22120.
- H2O + Glycerophosphoserine => H+ + L-Serine + Glycerol 3-phosphate in the periplasm. Glycerophosphodiester phosphodiesterase (Glycerophosphoserine) (EC 3.1.4.46), encoded by Avin_48060.
- H+ + Ubiquinone-8 + NADPH => Ubiquinol-8 + NADP+ in the cytosol. NADPH Quinone Reductase (Ubiquinone-8), encoded by Avin_46260.
- NAD+ + Hydroxymethylglutathione <=> H+ + S-Formylglutathione + NADH in the cytosol. Formaldehyde dehydrogenase (EC 1.1.1, 1.1.1.284), encoded by Avin_38750.
- H2O + S-Formylglutathione => H+ + Reduced glutathione + Formate in the cytosol. S-Formylglutathione hydralase (EC 3.1.2.12), encoded by Avin_38740.
- ATP + H2O => H+ + ADP + Phosphate in the cytosol. ATP maintenance requirement (EC 3.6.1.15, 3.6.1.3, 3.6.1.5), no gene assigned.
- L-Allo-threonine => Glycine + Acetaldehyde in the cytosol. L-allo-Threonine Aldolase, encoded by Avin_40970.
- Phosphate + ATP => ADP + Diphosphate in the cytosol. Polyphosphate kinase, encoded by Avin_47440.
- D-Galactarate => 5-Dehydro-4-deoxy-D-glucarate + H2O in the cytosol. Galactarate dehydratase (EC 4.2.1.42), encoded by Avin_05250.
- 5-Dehydro-4-deoxy-D-glucarate => 2-Hydroxy-3-oxopropanoate + Pyruvate in the cytosol. 5-dehydro-4-deoxyglucarate aldolase (EC 4.1.2.20), encoded by Avin_09230 or Avin_46590.
- H+ + 2,5-diketo-D-gluconate + NADH => NAD+ + 5-Dehydro-D-gluconate in the cytosol. 2,5-diketo-D-gluconate reductase (NADH), encoded by Avin_05260 or Avin_26910 or Avin_30550.
- H2O + CAMP => H+ + AMP in the cytosol. 3',5'-cyclic-nucleotide phosphodiesterase (EC 3.1.4.17, 3.1.4.53), encoded by Avin_43500.
- H2O + Glycerol 2-phosphate => Glycerol + Phosphate in the periplasm. Glycerol 2-phosphate phosphatase (periplasmic) (EC 3.1.3.19), encoded by Avin_40330 or Avin_46440.
- 2 Phosphatidylglycerol (dioctadecanoyl, n-C18:0) <=> Glycerol + Cardiolipin (tetraoctadecanoyl, n-C18:0) in the periplasm. Cardiolipin synthase (periplasmic, n-C18:0), encoded by Avin_24820.
- 2 Phosphatidylglycerol (dioctadec-11-enoyl, n-C18:1) <=> Glycerol + Cardiolipin (tetraoctadec-11-enoyl, n-C18:1) in the periplasm. Cardiolipin synthase (periplasmic, n-C18:1), encoded by Avin_24820.
- 2 Phosphatidylglycerol (didodecanoyl, n-C12:0) <=> Cardiolipin (tetradodecanoyl, n-C12:0) + Glycerol in the periplasm. Cardiolipin synthase (periplasmic, n-C12:0), encoded by Avin_24820.
- 2 Phosphatidylglycerol (dihexadecanoyl, n-C16:0) <=> Glycerol + Cardiolipin (tetrahexadecanoyl, n-C16:0) in the periplasm. Cardiolipin synthase (periplasmic, n-C16:0), encoded by Avin_24820.
- 2 Phosphatidylglycerol (dihexadec-9-enoyl, n-C16:1) <=> Cardiolipin (tetrahexadec-9-enoyl, n-C16:1) + Glycerol in the periplasm. Cardiolipin synthase (periplasmic, n-C16:1), encoded by Avin_24820.
- 2 Phosphatidylglycerol (ditetradecanoyl, n-C14:0) <=> Cardiolipin (tetratetradecanoyl, n-C14:0) + Glycerol in the periplasm. Cardiolipin synthase (periplasmic, n-C14:0), encoded by Avin_24820.
- 2 Phosphatidylglycerol (ditetradec-7-enoyl, n-C14:1) <=> Cardiolipin (tetratetradec-7-enoyl, n-C14:1) + Glycerol in the periplasm. Cardiolipin synthase (periplasmic, n-C14:1), encoded by Avin_24820.
- H+ + NADPH + FAD => FADH2 + NADP+ in the cytosol. FAD reductase (EC 1.5.1.30, 1.5.1.45), encoded by Avin_12350.
- H2O + 3',5'-Cyclic GMP => H+ + GMP in the cytosol. 3',5'-cyclic-nucleotide phosphodiesterase (EC 3.1.4.17, 3.1.4.35), encoded by Avin_00530 or Avin_11280 or Avin_25010 or Avin_26180 or Avin_28560 or Avin_37060.
- N-Acetyl-D-glucosamine(anhydrous)N-Acetylmuramyl-tetrapeptide + H2O => N-Acetyl-D-glucosamine + 1,6-anhydrous-N-Acetylmuramyl-tetrapeptide in the cytosol. N-Acetyl-D-glucosamine(anhydrous)N-Acetylmuramyl-tetrapeptide beta -1,4-N-acetylglucosaminidase, encoded by Avin_14540.
- 1,6-anhydrous-N-Acetylmuramyl-tetrapeptide + H2O => L-alanine-D-glutamate-meso-2,6-diaminoheptanedioate-D-alanine + 1,6-anhydrous-N-Acetylmuramate in the cytosol. Anhydrous-N-Acetylmuramyl-tetrapeptide amidase, encoded by Avin_12120.
- H+ + Methylglyoxal + NADPH => NADP+ + Acetol cytosol in the cytosol. Aldose reductase (methylglyoxal) (EC 1.1.1, 1.1.1.-), encoded by Avin_21730 or Avin_51510.
- H+ + Acetol cytosol + NADH => NAD+ + (R)-Propane-1,2-diol in the cytosol. Aldose reductase (acetol), encoded by Avin_39990.
- NADP+ + H2O + Propanal => 2 H+ + Propionate (n-C3:0) + NADPH in the cytosol. Aldehyde dehydrogenase (propanal, NADP), encoded by Avin_08000 or Avin_18440 or Avin_48030.
- 2 H+ + 3-Sulfino-L-alanine => L-Alanine + Sulfur dioxide in the cytosol. L-cysteine sulfinic acid desulfurase (EC 4.1.1.12, 4.4.1.1), encoded by Avin_16690 or Avin_21000 or Avin_39100.
- N-Acetyl-D-glucosamine(anhydrous)N-Acetylmuramyl-tripeptide + H2O => 1,6-anhydrous-N-Acetylmuramyl-tripeptide + N-Acetyl-D-glucosamine in the cytosol. N-Acetyl-D-glucosamine(anhydrous)N-Acetylmuramyl-tripeptide beta -1,4-N-acetylglucosaminidase, encoded by Avin_14540.
- 1,6-anhydrous-N-Acetylmuramyl-tripeptide + H2O => 1,6-anhydrous-N-Acetylmuramate + L-alanine-D-glutamate-meso-2,6-diaminoheptanedioate in the cytosol. Anhydrous-N-Acetylmuramyl-tripeptide amidase, encoded by Avin_12120.
- H2O + D-Glucose 1-phosphate => D-Glucose + Phosphate in the periplasm. Glucose-1-phosphatase (EC 3.1.3.10), encoded by Avin_33690.
- D-Galactonate => H2O + 2-Dehydro-3-deoxy-D-galactonate in the cytosol. Galactonate dehydratase (EC 4.2.1.140, 4.2.1.6), encoded by Avin_51310.
- ATP + 2-Dehydro-3-deoxy-D-galactonate => H+ + ADP + 2-Dehydro-3-deoxy-D-galactonate 6-phosphate in the cytosol. 2-dehydro-3-deoxygalactonokinase (EC 2.7.1.178, 2.7.1.58), encoded by Avin_51250.
- H2O + Stearoyl-CoA (n-C18:0CoA) => H+ + Octadecanoate (n-C18:0) + CoA in the cytosol. Fatty-acid-CoA thioesterase (octadecanoate) (EC 3.1.2.2), encoded by Avin_07750.
- Octadecanoate (n-C18:0) + 2-Acyl-sn-glycero-3-phosphoglycerol (n-C18:0) + ATP => Diphosphate + Phosphatidylglycerol (dioctadecanoyl, n-C18:0) + AMP in the cytosol. 2-acyl-glycerophospho-glycerol acyltransferase (n-C18:0), encoded by Avin_01340.
- Octadecanoate (n-C18:0) + ATP + 2-Acyl-sn-glycero-3-phosphoethanolamine (n-C18:0) => Diphosphate + Phosphatidylethanolamine (dioctadecanoyl, n-C18:0) + AMP in the cytosol. 2-acyl-glycerophospho-ethanolamine acyltransferase (n-C18:0) (EC 2.3.1.40), encoded by Avin_01340.
- H2O + Decanoyl-CoA (n-C10:0CoA) => Decanoate (n-C10:0) + H+ + CoA in the cytosol. Fatty-acid-CoA thioesterase (decanoate) (EC 3.1.2.2), encoded by Avin_07750.
- Octanoyl-CoA (n-C8:0CoA) + H2O => H+ + Octanoate (n-C8:0) + CoA in the cytosol. Fatty-acid-CoA thioesterase (octanoate), encoded by Avin_07750.
- Tetradecenoyl-CoA (n-C14:1CoA) + H2O => H+ + Tetradecenoate (n-C14:1) + CoA in the cytosol. Fatty-acid-CoA thioesterase (tetradecenoate), encoded by Avin_07750.
- Hexadecenoyl-CoA (n-C16:1CoA) + H2O => H+ + Hexadecenoate (n-C16:1) + CoA in the cytosol. Fatty-acid-CoA thioesterase (hexadecenoate), encoded by Avin_07750.
- L-Prolinylglycine + H2O => Glycine + L-Proline in the cytosol. Aminopeptidase (pro-gly), encoded by Avin_11650 or Avin_18730.
- Applipoprotein + Phosphatidylethanolamine (dihexadecanoyl, n-C16:0) => Lipoprotein + 2-Acyl-sn-glycero-3-phosphoethanolamine (n-C16:0) in the periplasm. Apolipoprotein N-acyltransferase (phosphatidylethanolamine, periplasm), encoded by Avin_09030.
- H2O + Phosphatidylglycerophosphate (ditetradecanoyl, n-C14:0) => Phosphatidylglycerol (ditetradecanoyl, n-C14:0) + Phosphate in the periplasm. Phosphatidylglycerol phosphate phosphatase (periplasm, n-C14:0), encoded by Avin_06780.
- H2O + Phosphatidylglycerophosphate (ditetradec-7-enoyl, n-C14:1) => Phosphatidylglycerol (ditetradec-7-enoyl, n-C14:1) + Phosphate in the periplasm. Phosphatidylglycerol phosphate phosphatase (periplasm, n-C14:1), encoded by Avin_06780.
- H2O + Phosphatidylglycerophosphate (dihexadecanoyl, n-C16:0) => Phosphatidylglycerol (dihexadecanoyl, n-C16:0) + Phosphate in the periplasm. Phosphatidylglycerol phosphate phosphatase (periplasm, n-C16:0) (EC 3.1.3.27), encoded by Avin_06780.
- Applipoprotein + Phosphatidylglycerol (dihexadecanoyl, n-C16:0) => Lipoprotein + 2-Acyl-sn-glycero-3-phosphoglycerol (n-C16:0) in the periplasm. Apolipoprotein N-acyltransferase (phosphatidylglycerol, periplasm), encoded by Avin_09030.
- H2O + Phosphatidylglycerophosphate (dioctadecanoyl, n-C18:0) => Phosphatidylglycerol (dioctadecanoyl, n-C18:0) + Phosphate in the periplasm. Phosphatidylglycerol phosphate phosphatase (periplasm, n-C18:0) (EC 3.1.3.27), encoded by Avin_06780.
- Two linked disacharide pentapeptide murein units (uncrosslinked, middle of chain) => Two disacharide linked murein units, pentapeptide crosslinked tetrapeptide (A2pm->D-ala) (middle of chain) + D-Alanine in the periplasm. Murein crosslinking transpeptidase 1A:(A2pm->D-ala) (periplasm), encoded by Avin_08390 and Avin_13190 and Avin_45310 and Avin_42560.
- H2O + Two disacharide linked murein units, pentapeptide crosslinked tetrapeptide (A2pm->D-ala) (middle of chain) => Two disacharide linked murein units, tetrapeptide corsslinked tetrapeptide (A2pm->D-ala) (middle of chain) + D-Alanine in the periplasm. Murein D,D-carboxypeptidase (murein5px4p) (periplasm) (EC 3.4.16.4), encoded by Avin_08430.
- H2O + Two disacharide linked murein units, tetrapeptide corsslinked tetrapeptide (A2pm->D-ala) (middle of chain) => Two linked disacharide tetrapeptide murein units (uncrosslinked, middle of chain) in the periplasm. Murein D,D-endopeptidase (murein4px4p) (periplasm), encoded by Avin_01220 or Avin_33170 or Avin_33180.
- Two linked disacharide tetrapeptide murein units (uncrosslinked, middle of chain) => 2 N-Acetyl-D-glucosamine(anhydrous)N-Acetylmuramyl-tetrapeptide in the periplasm. Murein lytic transglycosylase (murein4p4p) (periplasm), encoded by Avin_08410.
- H2O + N-Acetyl-D-glucosamine(anhydrous)N-Acetylmuramyl-tetrapeptide => L-alanine-D-glutamate-meso-2,6-diaminoheptanedioate-D-alanine + N-Acetyl-D-glucosamine(anhydrous)N-Acetylmuramic acid in the periplasm. N-Acetyl-D-glucosamine(anhydrous)N-Acetylmuramyl-tetrapeptide amidase (periplasm), encoded by Avin_12120.
- H2O + L-alanine-D-glutamate-meso-2,6-diaminoheptanedioate-D-alanine => L-alanine-D-glutamate-meso-2,6-diaminoheptanedioate + D-Alanine in the periplasm. Tetrapeptide L,D-carboxypeptidase (periplasm), encoded by Avin_33170.
- H2O + N-Acetyl-D-glucosamine(anhydrous)N-Acetylmuramyl-tetrapeptide => N-Acetyl-D-glucosamine(anhydrous)N-Acetylmuramyl-tripeptide + D-Alanine in the periplasm. N-Acetyl-D-glucosamine(anhydrous)N-Acetylmuramyl-tetrapeptide L,D-carboxypeptidase (periplasmic), encoded by Avin_33170.
- H2O + N-Acetyl-D-glucosamine(anhydrous)N-Acetylmuramyl-tripeptide => L-alanine-D-glutamate-meso-2,6-diaminoheptanedioate + N-Acetyl-D-glucosamine(anhydrous)N-Acetylmuramic acid in the periplasm. N-Acetyl-D-glucosamine(anhydrous)N-Acetylmuramyl-tripeptide amidase (periplasm), encoded by Avin_29220 or Avin_07510.
- H2O + Two linked disacharide tetrapeptide murein units (uncrosslinked, middle of chain) => D-Alanine + Two linked disacharide tetrapeptide and tripeptide murein units (uncrosslinked, middle of chain) in the periplasm. Murein L,D-carboxypeptidase (murein4p4p) (periplasm) (EC 3.4.17.13), encoded by Avin_41100 or Avin_22930.
- H2O + Two linked disacharide tetrapeptide and tripeptide murein units (uncrosslinked, middle of chain) => Two linked disacharide tripeptide murein units (uncrosslinked, middle of chain) + D-Alanine in the periplasm. Murein L,D-carboxypeptidase (murein4p3p) (periplasm) (EC 3.4.17.13), encoded by Avin_41100 or Avin_22930.
- Two linked disacharide tripeptide murein units (uncrosslinked, middle of chain) => 2 N-Acetyl-D-glucosamine(anhydrous)N-Acetylmuramyl-tripeptide in the periplasm. Murein lytic transglycosylase (murein3p3p) (periplasm), encoded by Avin_08410.
- Two linked disacharide tetrapeptide and tripeptide murein units (uncrosslinked, middle of chain) => N-Acetyl-D-glucosamine(anhydrous)N-Acetylmuramyl-tetrapeptide + N-Acetyl-D-glucosamine(anhydrous)N-Acetylmuramyl-tripeptide in the periplasm. Murein lytic transglycosylase (murein4p3p) (periplasm), encoded by Avin_08410.
- H2O + Two disacharide linked murein units, pentapeptide crosslinked tetrapeptide (A2pm->D-ala) (middle of chain) => Two disacharide linked murein units, tripeptide crosslinked tetrapeptide (A2pm->D-ala) (middle of chain) + D-Alanyl-D-alanine in the periplasm. Murein L,D-carboxypeptidase (murein5px4p) (periplasm) (EC 3.4.17.13), encoded by Avin_41100 or Avin_22930.
- Two disacharide linked murein units, tripeptide crosslinked tetrapeptide (A2pm->D-ala) (middle of chain) + H2O => Two linked disacharide tetrapeptide and tripeptide murein units (uncrosslinked, middle of chain) in the periplasm. Murein D,D-endopeptidase (murein3px4p) (periplasm), encoded by Avin_01220 or Avin_33170 or Avin_33180.
- H2O + Two disacharide linked murein units, pentapeptide crosslinked tetrapeptide (A2pm->D-ala) (middle of chain) => Two linked disacharide pentapeptide and tetrapeptide murein units (uncrosslinked, middle of chain) in the periplasm. Murein D,D-endopeptidase (murein5px4p) (periplasm), encoded by Avin_01220 or Avin_33170 or Avin_33180.
- H2O + Two linked disacharide pentapeptide and tetrapeptide murein units (uncrosslinked, middle of chain) => Two linked disacharide tetrapeptide murein units (uncrosslinked, middle of chain) + D-Alanine in the periplasm. Murein D,D-carboxypeptidase (murein5p4p) (periplasm) (EC 3.4.16.4), encoded by Avin_08430.
- Three linked disacharide pentapeptide murein units (uncrosslinked, middle of chain) => Three disacharide linked murein units (pentapeptide crosslinked tetrapeptide (A2pm->D-ala) tetrapeptide corsslinked tetrapeptide (A2pm->D-ala)) (middle of chain) + 2 D-Alanine in the periplasm. Murein crosslinking transpeptidase 1A:(A2pm->D-ala) (periplasm), encoded by Avin_08390 and Avin_13190 and Avin_45310 and Avin_42560.
- H2O + Three disacharide linked murein units (pentapeptide crosslinked tetrapeptide (A2pm->D-ala) tetrapeptide corsslinked tetrapeptide (A2pm->D-ala)) (middle of chain) => D-Alanine + Three disacharide linked murein units (tetrapeptide crosslinked tetrapeptide (A2pm->D-ala) & tetrapeptide corsslinked tetrapeptide (A2pm->D-ala)) (middle of chain) in the periplasm. Murein D,D-carboxypeptidase (murein5px4px4p) (periplasm) (EC 3.4.16.4), encoded by Avin_08430.
- H2O + Three disacharide linked murein units (tetrapeptide crosslinked tetrapeptide (A2pm->D-ala) & tetrapeptide corsslinked tetrapeptide (A2pm->D-ala)) (middle of chain) => Three disacharide linked murein units (tetrapeptide crosslinked tetrapeptide (A2pm->D-ala), one uncrosslinked tetrapaptide) (middle of chain) in the periplasm. Murein D,D-endopeptidase (murein4px4px4p) (periplasm), encoded by Avin_01220 or Avin_33170 or Avin_33180.
- Three disacharide linked murein units (tetrapeptide crosslinked tetrapeptide (A2pm->D-ala), one uncrosslinked tetrapaptide) (middle of chain) => N-Acetyl-D-glucosamine(anhydrous)N-Acetylmuramyl-tetrapeptide + Two disacharide linked murein units, tetrapeptide corsslinked tetrapeptide (A2pm->D-ala) (middle of chain) in the periplasm. Murein lytic transglycosylase (murein4px4p4p) (periplasm), encoded by Avin_08410.
- Two linked disacharide pentapeptide murein units (uncrosslinked, middle of chain) => D-Alanyl-D-alanine + Two disacharide linked murein units, pentapeptide corsslinked tripeptide (A2pm->A2pm) (middle of chain) in the periplasm. Murein crosslinking transpeptidase 1B:(A2pm->A2pm) (periplasm), encoded by Avin_42560 or Avin_45310.
- H2O + Two disacharide linked murein units, pentapeptide corsslinked tripeptide (A2pm->A2pm) (middle of chain) => D-Alanyl-D-alanine + Two disacharide linked murein units, tripeptide crosslinked tripeptide (A2pm->A2pm) (middle of chain) in the periplasm. Murein L,D-carboxypeptidase (murein5px3p) (periplasm) (EC 3.4.17.13), encoded by Avin_41100 or Avin_22930.
- Protein disulfide isomerase II (oxidized) + 2 Reduced glutathione => Protein disulfide isomerase II (reduced) + Oxidized glutathione in the periplasm. DsbC:glutathione thiotransferase, encoded by Avin_39500.
- Periplasmic disulfide isomerase/thiol-disulphide oxidase (oxidized) + 2 Reduced glutathione => Oxidized glutathione + Periplasmic disulfide isomerase/thiol-disulphide oxidase (reduced) in the periplasm. DsbG:glutathione thiotransferase, encoded by Avin_05940.
- Dodecanoyl-CoA (n-C12:0CoA) + H2O => H+ + Dodecanoate (n-C12:0) + CoA in the cytosol. Fatty-acid-CoA thioesterase (dodecanoate) (EC 3.1.2.2), encoded by Avin_07750.
- ATP + 1,2-Diacyl-sn-glycerol (didodecanoyl, n-C12:0) => H+ + ADP + 1,2-didodecanoyl-sn-glycerol 3-phosphate in the cytosol. Diacylglycerol kinase (n-C12:0), encoded by Avin_19800.
- 4 H+ + O2 + 4 Cu+ => 4 Copper + 2 H2O in the periplasm. Cuprous Oxidase (Cu+1) (EC 1.16.3), encoded by Avin_00250 or Avin_39690.
- H2O + 1-Acyl-sn-glycero-3-phosphoethanolamine (n-C14:1) => H+ + Sn-Glycero-3-phosphoethanolamine + Tetradecenoate (n-C14:1) in the periplasm. Lysophospholipase L1 (2-acylglycerophosphoethanolamine, n-C14:1) (periplasm), encoded by Avin_23070.
- H2O + Sn-Glycero-3-phosphoethanolamine => H+ + Glycerol 3-phosphate + Ethanolamine in the periplasm. Glycerophosphodiester phosphodiesterase (Glycerophosphoethanolamine) (EC 3.1.4.2, 3.1.4.46), encoded by Avin_48060.
- H+ + Methylglyoxal + NADH => NAD+ + D-Lactaldehyde in the cytosol. D-Lactaldehyde:NAD+ 1-oxidoreductase (EC 1.1.1.78, 1.1.1.79), encoded by Avin_39990.
- H+ + NADPH + D-Lactaldehyde => (R)-Propane-1,2-diol + NADP+ in the cytosol. Propane-1,2-diol:NADP+ 1-oxidoreductase (EC 1.1.1), encoded by Avin_32390 or Avin_35470.
- H+ + NADH + D-Lactaldehyde => NAD+ + (R)-Propane-1,2-diol in the cytosol. Lacaldehyde reductase (R-propane-1,2-diol forming) (EC 1.1.1.77), encoded by Avin_07980.
- H2O + 1-Acyl-sn-glycero-3-phosphoethanolamine (n-C16:0) => Hexadecanoate (n-C16:0) + H+ + Sn-Glycero-3-phosphoethanolamine in the periplasm. Lysophospholipase L1 (2-acylglycerophosphoethanolamine, n-C16:0) (periplasm), encoded by Avin_23070.
- H2O + 1-Acyl-sn-glycero-3-phosphoethanolamine (n-C18:0) => H+ + Sn-Glycero-3-phosphoethanolamine + Octadecanoate (n-C18:0) in the periplasm. Lysophospholipase L1 (2-acylglycerophosphoethanolamine, n-C18:0) (periplasm), encoded by Avin_23070.
- H2O + 1-Acyl-sn-glycero-3-phosphoethanolamine (n-C18:1) => Octadecenoate (n-C18:1) + H+ + Sn-Glycero-3-phosphoethanolamine in the periplasm. Lysophospholipase L1 (2-acylglycerophosphoethanolamine, n-C18:1) (periplasm), encoded by Avin_23070.
- H2O + 1-Acyl-sn-glycero-3-phosphoglycerol (n-C16:0) => Hexadecanoate (n-C16:0) + H+ + Glycerophosphoglycerol in the periplasm. Lysophospholipase L1 (2-acylglycerophosphoglycerol, n-C16:0) (periplasm), encoded by Avin_23070.
- H2O + Glycerophosphoglycerol => H+ + Glycerol + Glycerol 3-phosphate in the periplasm. Glycerophosphodiester phosphodiesterase (Glycerophosphoglycerol) (EC 3.1.4.46), encoded by Avin_48060.
- H2O + 1-Acyl-sn-glycero-3-phosphoglycerol (n-C16:1) => H+ + Glycerophosphoglycerol + Hexadecenoate (n-C16:1) in the periplasm. Lysophospholipase L1 (2-acylglycerophosphoglycerol, n-C16:1) (periplasm), encoded by Avin_23070.
- H2O + 1-Acyl-sn-glycero-3-phosphoglycerol (n-C12:0) => H+ + Glycerophosphoglycerol + Dodecanoate (n-C12:0) in the periplasm. Lysophospholipase L1 (2-acylglycerophosphoglycerol, n-C12:0) (periplasm), encoded by Avin_23070.
- H2O + 1-Acyl-sn-glycero-3-phosphoglycerol (n-C14:1) => H+ + Tetradecenoate (n-C14:1) + Glycerophosphoglycerol in the periplasm. Lysophospholipase L1 (2-acylglycerophosphoglycerol, n-C14:1) (periplasm), encoded by Avin_23070.
- H2O + 1-Acyl-sn-glycero-3-phosphoglycerol (n-C18:0) => H+ + Octadecanoate (n-C18:0) + Glycerophosphoglycerol in the periplasm. Lysophospholipase L1 (2-acylglycerophosphoglycerol, n-C18:0) (periplasm), encoded by Avin_23070.
- H2O + 1-Acyl-sn-glycero-3-phosphoglycerol (n-C18:1) => Octadecenoate (n-C18:1) + H+ + Glycerophosphoglycerol in the periplasm. Lysophospholipase L1 (2-acylglycerophosphoglycerol, n-C18:1) (periplasm), encoded by Avin_23070.
- H2O + Reduced glutathione => Cys Gly + L-Glutamate in the periplasm. Glutathione hydralase (periplasmic) (EC 3.4.19, 3.4.19.13), encoded by Avin_03460.
- Two linked disacharide pentapeptide murein units (uncrosslinked, middle of chain) + H2O => Two linked disacharide pentapeptide and tetrapeptide murein units (uncrosslinked, middle of chain) + D-Alanine in the periplasm. Murein D,D-carboxypeptidase (murein5p5p) (periplasm) (EC 3.4.16.4), encoded by Avin_08430.
- H2O + 1-tetradec-7-enoyl-sn-glycerol 3-phosphate => H+ + Tetradecenoate (n-C14:1) + Glycerol 3-phosphate in the periplasm. Lysophospholipase L1 (2-acylglycerophosphotidate, n-C14:1) (periplasm) (EC 3.1.1.5), encoded by Avin_23070.
- 1-octadecanoyl-sn-glycerol 3-phosphate + H2O => H+ + Octadecanoate (n-C18:0) + Glycerol 3-phosphate in the periplasm. Lysophospholipase L1 (2-acylglycerophosphotidate, n-C18:0) (periplasm) (EC 3.1.1.5), encoded by Avin_23070.
- H2O + 1-Acyl-sn-glycero-3-phosphoethanolamine (n-C14:0) => H+ + Sn-Glycero-3-phosphoethanolamine + Tetradecanoate (n-C14:0) in the periplasm. Lysophospholipase L1 (2-acylglycerophosphoethanolamine, n-C14:0) (periplasm), encoded by Avin_23070.
- H2O + 1-Acyl-sn-glycero-3-phosphoethanolamine (n-C16:1) => H+ + Sn-Glycero-3-phosphoethanolamine + Hexadecenoate (n-C16:1) in the periplasm. Lysophospholipase L1 (2-acylglycerophosphoethanolamine, n-C16:1) (periplasm), encoded by Avin_23070.
- H2O + 1-Acyl-sn-glycero-3-phosphoglycerol (n-C14:0) => H+ + Tetradecanoate (n-C14:0) + Glycerophosphoglycerol in the periplasm. Lysophospholipase L1 (2-acylglycerophosphoglycerol, n-C14:0) (periplasm), encoded by Avin_23070.
- Two linked disacharide pentapeptide murein units (uncrosslinked, middle of chain) + H2O => D-Alanyl-D-alanine + Two linked disacharide pentapeptide and tripeptide murein units (uncrosslinked, middle of chain) in the periplasm. Murein L,D-carboxypeptidase (murein5p5p) (periplasm) (EC 3.4.17.13), encoded by Avin_41100 or Avin_22930.
- H2O + Two linked disacharide pentapeptide and tripeptide murein units (uncrosslinked, middle of chain) => D-Alanine + Two linked disacharide tetrapeptide and tripeptide murein units (uncrosslinked, middle of chain) in the periplasm. Murein D,D-carboxypeptidase (murein5p3p) (periplasm) (EC 3.4.16.4), encoded by Avin_08430.
- H2O + Phosphatidylglycerophosphate (didodecanoyl, n-C12:0) => Phosphatidylglycerol (didodecanoyl, n-C12:0) + Phosphate in the periplasm. Phosphatidylglycerol phosphate phosphatase (periplasm, n-C14:0) (EC 3.1.3.27), encoded by Avin_06780.
- H2O + Phosphatidylglycerophosphate (dioctadec-11-enoyl, n-C18:1) => Phosphatidylglycerol (dioctadec-11-enoyl, n-C18:1) + Phosphate in the periplasm. Phosphatidylglycerol phosphate phosphatase (periplasm, n-C18:1) (EC 3.1.3.27), encoded by Avin_06780.
- ATP + 1,2-Diacyl-sn-glycerol (ditetradecanoyl, n-C14:0) => H+ + ADP + 1,2-ditetradecanoyl-sn-glycerol 3-phosphate in the cytosol. Diacylglycerol kinase (n-C14:0), encoded by Avin_19800.
- ATP + 1,2-Diacyl-sn-glycerol (dihexadecanoyl, n-C16:0) => H+ + 1,2-dihexadecanoyl-sn-glycerol 3-phosphate + ADP in the cytosol. Diacylglycerol kinase (n-C16:0) (EC 2.7.1.107), encoded by Avin_19800.
- ATP + 1,2-Diacyl-sn-glycerol (ditetradec-7-enoyl, n-C14:1) => H+ + 1,2-ditetradec-7-enoyl-sn-glycerol 3-phosphate + ADP in the cytosol. Diacylglycerol kinase (n-C14:1), encoded by Avin_19800.
- ATP + 1,2-Diacyl-sn-glycerol (dihexadec-9-enoyl, n-C16:1) => H+ + ADP + 1,2-dihexadec-9-enoyl-sn-glycerol 3-phosphate in the cytosol. Diacylglycerol kinase (n-C16:1), encoded by Avin_19800.
- H2O + Phosphatidylglycerophosphate (dihexadec-9-enoyl, n-C16:1) => Phosphatidylglycerol (dihexadec-9-enoyl, n-C16:1) + Phosphate in the periplasm. Phosphatidylglycerol phosphate phosphatase (periplasm, n-C16:1) (EC 3.1.3.27), encoded by Avin_06780.
- ATP + 1,2-Diacyl-sn-glycerol (dioctadecanoyl, n-C18:0) => H+ + ADP + 1,2-dioctadecanoyl-sn-glycerol 3-phosphate in the cytosol. Diacylglycerol kinase (n-C18:0), encoded by Avin_19800.
- ATP + 1,2-Diacyl-sn-glycerol (dioctadec-11-enoyl, n-C18:1) => H+ + 1,2-dioctadec-11-enoyl-sn-glycerol 3-phosphate + ADP in the cytosol. Diacylglycerol kinase (n-C18:1), encoded by Avin_19800.
- 1-dodecanoyl-sn-glycerol 3-phosphate + H2O => H+ + Dodecanoate (n-C12:0) + Glycerol 3-phosphate in the periplasm. Lysophospholipase L1 (2-acylglycerophosphotidate, n-C12:0) (periplasm) (EC 3.1.1.5), encoded by Avin_23070.
- H2O + 1-tetradecanoyl-sn-glycerol 3-phosphate => H+ + Tetradecanoate (n-C14:0) + Glycerol 3-phosphate in the periplasm. Lysophospholipase L1 (2-acylglycerophosphotidate, n-C14:0) (periplasm) (EC 3.1.1.5), encoded by Avin_23070.
- H2O + 1-octadec-11-enoyl-sn-glycerol 3-phosphate => Octadecenoate (n-C18:1) + H+ + Glycerol 3-phosphate in the periplasm. Lysophospholipase L1 (2-acylglycerophosphotidate, n-C18:1) (periplasm), encoded by Avin_23070.
- H2O + 1-Acyl-sn-glycero-3-phosphoethanolamine (n-C12:0) => H+ + Sn-Glycero-3-phosphoethanolamine + Dodecanoate (n-C12:0) in the periplasm. Lysophospholipase L1 (2-acylglycerophosphoethanolamine, n-C12:0) (periplasm), encoded by Avin_23070.
- H+ + Hydrogen peroxide + NADH => NAD+ + 2 H2O in the cytosol. NADH peroxidase (EC 1.11.1.1), encoded by Avin_26320 and Avin_45910.
- Stearoyl-CoA (n-C18:0CoA) + FAD <=> FADH2 + Trans-Octadec-2-enoyl-CoA in the cytosol. Acyl-CoA dehydrogenase (octadecanoyl-CoA), encoded by Avin_15490.
- (S)-3-Hydroxyoctadecanoyl-CoA <=> Trans-Octadec-2-enoyl-CoA + H2O in the cytosol. 3-hydroxyacyl-CoA dehydratase (3-hydroxyoctadecanoyl-CoA) (EC 4.2.1.134, 4.2.1.17), encoded by Avin_17350 or Avin_14440 or Avin_16390 or Avin_17620 or Avin_10710 or Avin_13550 or Avin_29050 or Avin_38880.
- Octadecenoyl-CoA (n-C18:1CoA) <=> Trans-Octadec-2-enoyl-CoA in the cytosol. 3-cis-2-trans-enoyl-CoA isomerase (EC 5.3.3.8), encoded by Avin_14440 or Avin_16390.
- Crotonobetaine + ATP + CoA => ADP + Phosphate + Crotonobetainyl-CoA in the cytosol. Crotonobetaine-CoA Ligase, encoded by Avin_10630 or Avin_17360 or Avin_22160 or Avin_25210 or Avin_29890.
- ATP + D-Carnitine + CoA => ADP + Phosphate + D-carnitinyl-CoA in the cytosol. D-Carnitine-CoA Ligase, encoded by Avin_10630 or Avin_17360 or Avin_22160 or Avin_25210 or Avin_29890.
- L-Carnitinyl-CoA <=> D-carnitinyl-CoA in the cytosol. Carnitine-CoA racemase (EC 5.1.1), encoded by Avin_47620 or Avin_41330 or Avin_47710.
- ATP + L-Carnitine + CoA => ADP + Phosphate + L-Carnitinyl-CoA in the cytosol. Carnitine-CoA Ligase, encoded by Avin_10630 or Avin_17360 or Avin_22160 or Avin_25210 or Avin_29890.
- D-tartrate => H2O + Oxaloacetate in the cytosol. D(-)-tartrate dehydratase (EC 4.2.1.81), encoded by Avin_42110.